A KEGG ortholog group

Pathways
- Two-component system (map02020)
- Quorum sensing (map02024)

Name of this ortholog: lantibiotic immunity protein
KEGG ortholog K20489
Symbol: nisI

References
- Engelke G et al. Regulation of nisin biosynthesis and immunity in Lactococcus lactis 6F3. Appl Environ Microbiol 60:814-25 (1994) PMID:8161176
